EC 4.2.1.1: carbonic anhydrase (BRENDA) (part 24 of 30)
Reaction: H2CO3 = CO2 + H2O

Al-Samir, S.; Papadopoulos, S.; Scheibe, R.J.; Meissner, J.D.; Cartron, J.P.; Sly, W.S.; Alper, S.L.; Gros, G.; Endeward, V. Activity and distribution of intracellular carbonic anhydrase II and their effects on the transport activity of anion exchanger AE1/SLC4A1 (2013), J. Physiol., 591, 4963-4982.
Organisms: Homo sapiens
Function: physiological function (a theoretical model predicts that homogeneous cytoplasmic distribution of CAII is more favourable for cellular transport of HCO3- and CO2 than is association of CAII with the cytoplasmic surface of the plasma membrane. Physiological interference with anion exchanger AE1 could not be demonstrated)
Variants: V143Y (inactive mutant)
Cloning: coexpressed in tsA201 cells expressing heterologous fluorescent fusion proteins CAII-CyPet and YPet-AE1
Names used: CAII

Ignatova, L.K.; Rudenko, N.N.; Mudrik, V.A.; Fedorchuk, T.P.; Ivanov, B.N. Carbonic anhydrase activity in Arabidopsis thaliana thylakoid membrane and fragments enriched with PSI or PSII (2011), Photosynth. Res., 110, 89-98.
Organisms: Arabidopsis thaliana
Substrates and products: CO2 + H2O -> H2CO3
Inhibitors (-): acetazolamide (at 0.5 mM inhibition of the cabonic anhydrase activity of the high molecular mass protein and stimulation of activity of the low molecular mass carrier in the PSII-membranes. At 0.5 mM acetazolamide moderately inhibits the carbonic anhydrase activity of PSI membranes); ethoxyzolamide
Localisation: thylakoid; thylakoid membrane
Source tissue: leaf
pH optimum: 8.4 (assay at)
Names used: carbonic anhydrase

de Araujo, C.; Arefeen, D.; Tadesse, Y.; Long, B.M.; Price, G.D.; Rowlett, R.S.; Kimber, M.S.; Espie, G.S. Identification and characterization of a carboxysomal gamma-carbonic anhydrase from the cyanobacterium Nostoc sp. PCC 7120 (2014), Photosynth. Res., 121, 135-150.
Organisms: Nostoc sp., Nostoc sp. PCC 7120
Substrates and products: carbonylsulfide + H2O -> ? [Nostoc sp., Nostoc sp. PCC 7120]; CO2 + H2O -> H2CO3 [Nostoc sp., Nostoc sp. PCC 7120]
Activators (+): Diamide [Nostoc sp.]
Inhibitors (-): ethoxyzolamide [Nostoc sp.]; tris(hydroxymethyl)phosphine [Nostoc sp.]
kcat: 20000 s-1 for CO2 (pH 8, 25°C) [Nostoc sp.]
kcat/KM: 4100 mM-1 s-1 for CO2 (pH 8, 25°C) [Nostoc sp.]
Localisation: carboxysome (enzyme shows activity only in carboxysomal fraction) [Nostoc sp.]
pH optimum: 8 (assay at) [Nostoc sp.]
pH range: 8-9.5 (optimal pH) [Nostoc sp.]
Temperature optimum: 25 °C (assay at) [Nostoc sp.]
Temperature range: 25-35 °C (optimal temperature) [Nostoc sp.]
Thermal stability: 50 °C (enzyme gets irreversibly denaturated above 50°C) [Nostoc sp.]
Cloning: expressed in Escherichia coli as a His-tagged fusion protein [Nostoc sp.]
Names used: gamma-CA [Nostoc sp.]; gamma-carbonic anhydrase [Nostoc sp.]; NstCcmM209 [Nostoc sp.]

Hopkinson, B.M.; Meile, C.; Shen, C. Quantification of extracellular carbonic anhydrase activity in two marine diatoms and investigation of its role (2013), Plant Physiol., 162, 1142-1152.
Organisms: Conticribra weissflogii, Thalassiosira pseudonana
Substrates and products: CO2 + H2O -> H2CO3 [Conticribra weissflogii, Thalassiosira pseudonana]
Inhibitors (-): acetazolamide (at very low CO2 concentrations enzyme inhibition reduces photosynthesis) [Conticribra weissflogii, Thalassiosira pseudonana]; dextran-bound acetazolamide (at very low CO2 concentrations enzyme inhibition reduces photosynthesis. Inhibition of enzyme reduces growth by about 10% at pH 8.4) [Conticribra weissflogii]; dextran-bound acetazolamide (at very low CO2 concentrations enzyme inhibition reduces photosynthesis) [Thalassiosira pseudonana]
KM: 0.087 mM for CO2 (pH 7.9, temperature not specified in the publication) [Conticribra weissflogii]
kcat: 150 s-1 for CO2 (pH 7.9, temperature not specified in the publication, the activities depended on culture conditions, ranging between 20/sec and 150/sec) [Conticribra weissflogii]; 200 s-1 for CO2 (pH 7.9, temperature not specified in the publication, the activities depended on culture conditions, ranging between 80/sec and 200/sec) [Thalassiosira pseudonana]
Function: malfunction (at very low CO2 concentrations eCA inhibition reduces photosynthesis) [Thalassiosira pseudonana]; malfunction (at very low CO2 concentrations enzyme inhibition reduces photosynthesis) [Conticribra weissflogii]
Expression: up-regulated (eCA expression is primarily controlled by CO2) [Thalassiosira pseudonana]
pH optimum: 7.9 (assay at) [Conticribra weissflogii, Thalassiosira pseudonana]
pH range: 7.5-8.4 (enzyme activity increases linearly with pH) [Conticribra weissflogii]; 7.8-8.6 (enzyme activity increases linearly with pH) [Thalassiosira pseudonana]
Names used: eCA [Conticribra weissflogii, Thalassiosira pseudonana]; extracellular carbonic anhydrase [Conticribra weissflogii, Thalassiosira pseudonana]

Fisher, Z.; Boone, C.D.; Biswas, S.M.; Venkatakrishnan, B.; Aggarwal, M.; Tu, C.; Agbandje-McKenna, M.; Silverman, D.; McKenna, R. Kinetic and structural characterization of thermostabilized mutants of human carbonic anhydrase II (2012), Protein Eng. Des. Sel., 25, 347-355.
Organisms: Homo sapiens
Protein: CA2 (P00918)
Substrates and products: CO2 + H2O -> H2CO3
kcat/KM: 85000 mM-1 s-1 for CO2 (mutant L100H/L224S/L240P, pH 7.6, 25°C); 88000 mM-1 s-1 for CO2 (mutant L100H/L224S/L240P/Y7F/N62L, pH 7.6, 25°C); 94000 mM-1 s-1 for CO2 (mutant L100H/L224S/L240P/Y7F/N67Q, pH 7.6, 25°C); 110000 mM-1 s-1 for CO2 (mutant L100H/L224S/L240P/Y7F, pH 7.6, 25°C); 110000 mM-1 s-1 for CO2 (mutant L100H/L224S/L240P/Y7F/N62L/N67Q, pH 7.6, 25°C); 120000 mM-1 s-1 for CO2 (mutant Y7F, pH 7.6, 25°C); 120000 mM-1 s-1 for CO2 (wild-type, pH 7.6, 25°C)
Variants: L100H/L224S/L240P (kcat/Km (CO2) decreased compared to wild-type, T(M): 65°C compared to wild-type: 58°C, T (inactivation): 65°C compared to wild-type: 60°C); L100H/L224S/L240P/Y7F (kcat/Km (CO2) slightly decreased compared to wild-type, T(M): 61.1°C compared to wild-type: 58°C, T (inactivation): 65°C compared to wild-type: 60°C); L100H/L224S/L240P/Y7F/N62L (kcat/Km (CO2) decreased compared to wild-type, T(M): 58.1°C compared to wild-type: 58°C, T (inactivation): 60°C compared to wild-type: 60°C); L100H/L224S/L240P/Y7F/N62L/N67Q (kcat/Km (CO2) slightly decreased compared to wild-type, T(M): 59.2°C compared to wild-type: 58°C, T (inactivation): 60°C compared to wild-type: 60°C); L100H/L224S/L240P/Y7F/N67Q (kcat/Km (CO2) decreased compared to wild-type, T(M): 62.7°C compared to wild-type: 58°C, T (inactivation): 65°C compared to wild-type: 60°C); Y7F (kcat/Km (CO2) equal to wild-type, T(M): 53°C compared to wild-type: 58°C)
Thermal stability: 58 °C (T(M), wild-type); 60 °C (inactivation temperature wild-type)
Crystal structure: all variants crystallized in the orthorhombic P2(1) 2(1) 2 (1) space group and are highly isomorphous with approximate unit cell dimensions a=42, b=72 and c=75 A and diffract between 1.56 and 2.0 A resolution
Names used: hCAII

Idrees, D.; Kumar, S.; Rehman, S.A.A.; Gourinath, S.; Islam, A.; Ahmad, F.; Imtaiyaz Hassan, M. Cloning, expression, purification and characterization of human mitochondrial carbonic anhydrase VA (2016), 3 Biotech, 6, 16 .
Organisms: Homo sapiens
Protein: CA5A (P35218)
Natural substrates and products: H2CO3 <=> CO2 + H2O
Substrates and products: 4-nitrophenyl acetate is used as the substrate to measure the activity of enzyme CAVA
Function: physiological function (carbonic anhydrase VA (CAVA) is a mitochondrial enzyme that catalyzes the reversible hydration of CO2 to produce HCO3- and proton. CAVA is primarily involved in several biosynthetic processes such as ureagenesis, gluconeogenesis and lipogenesis by providing bicarbonate ion)
Localisation: mitochondrion
Subunits: x * 30000, recombinant enzyme incuding signal peptide, SDS-PAGE; peptide mass finger prints by tryptic digestion and mass spectrometry. Secondary structure of enzyme CAVA is measured using circular dichroism. The secondary structural contents for the native CAVA include 20.2% alpha-helix, 29.1% beta-sheet and 50.7% random coil, while the renatured CAVA has 21.7% alpha-helix, 27.2% beta-sheet, and 51.3% random coil, and the denatured CAVA has 15.3% alpha-helix, 21.7% beta-sheet, and 63% random coil
pH optimum: 8 (assay at)
Temperature optimum: 25 °C (assay at)
Cloning: gene CA5A, localized to chromosome 16q24.3, an unprocessed pseudogene is assigned to 16p12, recombinant His-tagged enzyme expression in Escherichia coli strain BL21(DE3) from plasmid pENTR223 as soluble enzyme and in inclusion bodies
Purification: recombinant soluble His-tagged enzyme from Escherichia coli strain BL21(DE3) by nickel affinity and anion exchange chromatography from the supernatant, and recombinant renatured His-tagged enzyme from inclusion bodies by nickel affinity chromatography, both enzyme forms are active
Renaturation: recombinant enzyme from Escherichia coli inclusion bodies by solubilization of the purified inclusion bodies in 50 mM phosphate buffer, pH 7.0, 300 mM NaCl, and 1% N-lauroylsarcosine, and incubation on rocker for 30 min, or by dialyzing the solution against 50 mM phosphate buffer, pH 7.0, and 150 mM NaCl for 24 h at 4°C, and then followed by centrifugation of the solubilized inclusion bodies for 30 min at 12000 rpm
Names used: CA5A; carbonic anhydrase 5A; carbonic anhydrase VA; CAVA

Diaz-Torres, N.A.; Mahon, B.P.; Boone, C.D.; Pinard, M.A.; Tu, C.; Ng, R.; Agbandje-McKenna, M.; Silverman, D.; Scott, K.; McKenna, R. Structural and biophysical characterization of the alpha-carbonic anhydrase from the gammaproteobacterium Thiomicrospira crunogena XCL-2 insights into engineering thermostable enzymes for CO2 sequestration (2015), Acta Crystallogr. Sect. D, 71, 1745-1756 .
Organisms: Hydrogenovibrio crunogenus, Hydrogenovibrio crunogenus XCL-2
Protein: Tcr_1545 (Q31FD6) [Hydrogenovibrio crunogenus, Hydrogenovibrio crunogenus XCL-2]
Reaction and mechanism: H2CO3 = CO2 + H2O (interconversion of CO2 and water to bicarbonate and a proton. The general catalysis of CA is a metal-hydroxide ping-pong mechanism composed of two independent steps. The first step of catalysis is initiated by nucleophilic attack on the carbon of CO2 by the metal-bound hydroxide to yield bicarbonate, which is subsequently displaced by a water molecule. The second step is the removal of a proton from the now metal-bound water via an ordered water network and a residue acting as a weak base, which is typically a His at the opening of the active site) [Hydrogenovibrio crunogenus]
Natural substrates and products: H2CO3 <=> CO2 + H2O [Hydrogenovibrio crunogenus, Hydrogenovibrio crunogenus XCL-2]
Metals and ions: Zn2+ (required, metalloenzyme) [Hydrogenovibrio crunogenus]
Inhibitors (-): p-(aminomethyl)-benzenesulfonamide (p-AMBS) [Hydrogenovibrio crunogenus]
KM: during the second catalytic stage, the zinc-bound 18O-labeled hydroxide is protonated, forming H2 18O, which is then released into solution, 18O-exchange kinetic analysis, overview [Hydrogenovibrio crunogenus]
Function: the TcruCA monomer has the signature secondary structure typical of an alpha-CA fold, with helical and loop structures present towards the surface and a conical active-site cavity comprised of mostly beta-structure, structure comparisons, especially with human carbonic anhydrase 2, CA2, overview [Hydrogenovibrio crunogenus]
Subunits: dimer (2 * 33000, recombinant enzyme, SDS-PAGE) [Hydrogenovibrio crunogenus]; the dimeric enzyme TcruCA has a highly conserved yet compact structure compared with other alpha-CAs, interface structure, structure comparisons, detailed overview. The TcruCA monomer has the signature secondary structure typical of an alpha-CA fold, with helical and loop structures present towards the surface and a conical active-site cavity comprised of mostly beta-structure [Hydrogenovibrio crunogenus]
Molecular weight: 66000 Da (about, recombinant enzyme, ge filtration) [Hydrogenovibrio crunogenus]
Thermal stability: 71.9 °C (the enzyme has a melting temperature of 71.9°C at pH 8.0. TcruCA presents two transition peaks: one between 58°C and 62°C and the other between 68°C and 72°C, dependent on the pH) [Hydrogenovibrio crunogenus]
Crystal structure: purified recombinant enzyme, sitting drop vapour diffusion, using a precipitant solution consisting of 2% v/v Tacsimate, pH 4.0, 0.1 M sodium acetate trihydrate, pH 4.6, and 16% w/v PEG 3350, 10 days at 17°C, X-ray diffraction structure determination and analysis at 2.6 A resolution [Hydrogenovibrio crunogenus]
Cloning: gene Tcr_1545, sequence comparisons, recombinant enzyme expression in Escherichia coli strain BL21(DE3) [Hydrogenovibrio crunogenus]
Purification: recombinant enzyme from Escherichia coli strain BL21(DE3) by p-(aminomethyl)-benzenesulfonamide affinity chromatography [Hydrogenovibrio crunogenus]
Names used: alpha-CA [Hydrogenovibrio crunogenus]; alpha-carbonic anhydrase [Hydrogenovibrio crunogenus]; Tcru [Hydrogenovibrio crunogenus]; Tcr_1545 [Hydrogenovibrio crunogenus]

Piazzetta, P.; Marino, T.; Russo, N. Theoretical investigation on the restoring step of the carbonic anhydrase catalytic cycle for natural and promiscuous substrates (2015), Arch. Biochem. Biophys., 582, 101-106 .
Organisms: Homo sapiens
Protein: CA2 (P00918)
Reaction and mechanism: H2CO3 = CO2 + H2O (reaction mechanism, analysis of the restoring step of the carbonic anhydrase catalytic cycle for natural and promiscuous substrates, natural HCO3-x02and promiscuous H2NCOHN- products, catalytic reaction mechanism, NPT molecular dynamics simulations, overview)
Natural substrates and products: H2CO3 <=> CO2 + H2O
Metals and ions: Zn2+ (required, metalloenzyme, molecular dynamics simulations in catalysis. Active site residues correspond to His94, His96, His119 belonging to the inner coordination shell of the metal ion and Glu106, Thr199, Thr200 belonging to the outer one)
KM: kinetic and thermodynamic analysis, molecular modelling, overview
Function: enzyme structure, catalytic mechanism, and molecular dynamics simulations
Names used: hCAII

Koruza, K.; Lafumat, B.; Vegvari, A.; Knecht, W.; Fisher, S.Z. Deuteration of human carbonic anhydrase for neutron crystallography Cell culture media, protein thermostability, and crystallization behavior (2018), Arch. Biochem. Biophys., 645, 26-33 .
Organisms: Homo sapiens
Protein: CA2 (P00918), CA9 (Q16790)
Natural substrates and products: H2CO3 <=> CO2 + H2O
Substrates and products: determination of enzyme esterase activity using p-nitrophenyl acetate as substrate. Presence of D2O reduces catalysis, but does not change how it proceeds
Metals and ions: Zn2+ (required, metalloenzyme)
Inhibitors (-): presence of D2O reduces catalysis, but does not change how it proceeds; presence of D2O reduces catalysis, but does not change how it proceeds
KM: steady-state kinetics and isotope effects of recombinant enzyme variants, overview
Source tissue: solid cancer cell (isoform hCA IX is not usually expressed in healthy tissues but is found in over 30 kinds of solid tumor cancers to date)
Variants: optimization of expression media and cell culture conditions to produce high levels of 3 different deuterated human carbonic anhydrases (hCAs). The labeled hCAs are then characterized and tested for deuterium incorporation by mass spectrometry, temperature stability, and propensity to crystallize, overview. Deuteration highly reduces the enzyme yield; optimization of expression media and cell culture conditions to produce high levels of 3 different deuterated human carbonic anhydrases (hCAs). The labeled hCAs are then characterized and tested for deuterium incorporation by mass spectrometry, temperature stability, and propensity to crystallize, overview. The protein appears to be more temperature stable at pH 7.5-8.5 compared to pH 5.5
Thermal stability: 40-60 °C (thermal unfolding of recombinant isotope-labeled isozyme at different pH values of pH 5.5-8.5, overview); 40-60 °C (thermal unfolding of recombinant isotope-labeled isozyme at different pH values of pH 5.5-8.5, overview. The protein appears to be more temperature stable at pH 7.5-8.5 compared to pH 5.5)
Crystal structure: purified recombinant differently isotope-labeled isozyme hCAII, 14 mg/ml protein, both vapour diffusion and microbatch under-oil techniques are valuated, hanging and sitting drop set-ups with 0.01 ml drops, microseeding, deuteration of hCA II does not affect the crystal structure. Large, single crystals grow for both H and D enzyme versions in microbatch under-oil experiments at pH 8.5, room temperature, X-ray diffraction structure determination and analysis; purified recombinant differently isotope-labeled isozyme hCAIX, 17 mg/ml protein, both vapour diffusion and microbatch under-oil techniques are valuated, hanging and sitting drop set-ups with 0.01 ml drops, microseeding, room temperature, deuteration of hCA XI does not affect the crystal structure, but for D-hCA IX mimic no crystals appear in any of the under-oil batch trays at all pHs tested, while H-hCA IX SV gives several good crystals per drop at pH 8.5. X-ray diffraction structure determination and analysis
Cloning: gene CA2, recombinant expression in Escherichia coli strain BL21(DE3), optimization of expression media and cell culture conditions to produce high levels of 3 different deuterated human carbonic anhydrases (hCAs). The labeled hCAs are then characterized and tested for deuterium incorporation by mass spectrometry, temperature stability, and propensity to crystallize, overview; gene CA9, recombinant expression in Escherichia coli strain BL21(DE3), optimization of expression media and cell culture conditions to produce high levels of 3 different deuterated human carbonic anhydrases (hCAs). The labeled hCAs are then characterized and tested for deuterium incorporation by mass spectrometry, temperature stability, and propensity to crystallize, overview. Deuteration highly reduces the enzyme yield
Purification: recombinant enzyme from Escherichia coli strain BL21(DE3) by p-amino-methyl-benzenesulfonamide affinity chromatography and gel filtration, followed by ultrafiltration
Names used: CA2; CA9; carbonic anhydrase 2; carbonic anhydrase 9; HCA II; hCA IX

Bian, Y.; Guo, C.; Chang, T. Temperature stability of poly-[hemoglobin-superoxide dismutase-catalase-carbonic anhydrase] in the form of a solution or in the lyophilized form during storage at -80°C, 4°C, 25°C and 37°C or pasteurization at 70°C (2016), Artif. Cells Nanomed. Biotechnol., 44, 41-47 .
Organisms: Homo sapiens
Natural substrates and products: H2CO3 <=> CO2 + H2O
Substrates and products: the carbonic anhydrase enzyme activity is measured by the pH change of 0.02 M Tris buffer. The reaction is initiated by the addition of substrate and the time needed for the pH of the reaction mixture to drop from pH 8.3 to pH 6.3 is recorded
Function: physiological function (polyhemoglobin-superoxide dismutase-catalase-carbonic anhydrase (poly-[Hb-SOD-CAT-CA]) contains all three major functions of red blood cells (RBCs) at an enhanced level. The crosslinked poly-[SFHb-SOD-CAT-CA] enzyme complex does not activate the complement pathway in rat plasma)
Source tissue: erythrocyte
Variants: polyhemoglobin-superoxide dismutase-catalase-carbonic anhydrase, poly-[SFHb-SOD-CAT-CA], is a constructed type of blood substitute. The enzymes polyhemoglobin, superoxide dismutase, catalase, and carbonic anhydrase (SFHb, SOD, CAT, CA) are all cross-linked together to form a nano-sized soluble blood substitute. The enzymes activities of the freeze-dried cross-linked enzyme complex poly-[SFHb-SOD-CAT-CA] are more stable compared with the soluble poly-[SFHb-SOD-CAT-CA] and even more so when compared to the uncrosslinked solution of free SFHb, SOD, CAT and CA enzymes
pH optimum: 8.3 (assay at, starting pH value)
Temperature optimum: 37 °C (assay at)
Thermal stability: 70 °C (at the pasteurization temperature of 70°C, the enzyme activity of carbonic anhydrase is 100% after 1 h, 97% after 2 h, and 94% after 3 h, freeze-dried enzyme. For the enzyme in solution, 87.6% activity remains after 30 min, 81.5% after 1 h, 62% after 2 h, and 50% activity remains after 3 h)
Stability: the enzymes polyhemoglobin, superoxide dismutase, catalase, and carbonic anhydrase (SFHb, SOD, CAT, CA) are all cross-linked together to form a nano-sized soluble blood substitute. The enzymes activities of the freeze-dried cross-linked enzyme complex poly-[SFHb-SOD-CAT-CA] are more stable compared with the soluble poly-[SFHb-SOD-CAT-CA] and even more so when compared to the uncrosslinked solution of free SFHb, SOD, CAT and CA enzymes
Names used: poly-[Hb-SOD-CAT-CA]; polyhemoglobin-superoxide dismutase-catalase-carbonic anhydrase

Peirce, S.; Russo, M.; Perfetto, R.; Capasso, C.; Rossi, M.; Fernandez-Lafuente, R.; Salatino, P.; Marzocchella, A. Kinetic characterization of carbonic anhydrase immobilized on magnetic nanoparticles as biocatalyst for CO2 capture (2018), Biochem. Eng. J., 138, 1-11 .
Organisms: Caminibacter sp.
Natural substrates and products: H2CO3 <=> CO2 + H2O
Metals and ions: Zn2+ (required, metalloenzyme)
KM: intrinsic second order kinetic constant kcat/KM for the CO2 hydration reaction catalyzed by the immobilized CA
Source tissue: commercial preparation (thermostable enzyme)
Variants: development and the kinetic characterization of a solid CA-based biocatalyst to be used in CO2 capture processes based on reactive absorption. The commercially availbale technical grade thermostable CA is immobilized by covalent bonding on aminated paramagnetic Fe3O4 nanoparticles via carbodiimide activation of the enzyme. The effective covalent binding of the enzyme on the support is verified in the alkaline carbonate solution used as solvent for CO2 absorption tests. The kinetics of the biocatalyst are assessed by means of CO2 absorption tests in a stirred cell reactor. The liquid solvents used in the CO2 absorption tests are 0.5 M Na2CO3/NaHCO3 buffer, pH 9.6, at 25°C and 40°C and 10% w/w K2CO3 solutions at different carbonate conversion degrees (0-40%). Intrinsic second order kinetic constant kcat/KM for the CO2 hydration reaction catalyzed by the immobilized CA and method validation
Application: environmental protection (carbon dioxide absorption into carbonate solutions, promoted by the enzyme carbonic anhydrase, is proposed as potential technology for CO2 capture. The use of solid CA-based biocat-alysts allows the enzyme recovery and reuse under continuous operating conditions typical of industrial applications)

McGurn, L.D.; Moazami-Goudarzi, M.; White, S.A.; Suwal, T.; Brar, B.; Tang, J.Q.; Espie, G.S.; Kimber, M.S. The structure, kinetics and interactions of the beta-carboxysomal beta-carbonic anhydrase, CcaA (2016), Biochem. J., 473, 4559-4572 .
Organisms: Synechocystis sp. PCC 6803, Synechocystis sp. PCC 6803 / Kazusa
Protein: ccmM (P72758) [Synechocystis sp. PCC 6803]; ccaA (Q54735) [Synechocystis sp. PCC 6803 / Kazusa]
Natural substrates and products: H2CO3 <=> CO2 + H2O [Synechocystis sp. PCC 6803 / Kazusa, Synechocystis sp. PCC 6803]
Substrates and products: CO2 + H2O <=> H2CO3 [Synechocystis sp. PCC 6803 / Kazusa]; CcaA-CcmM interactions, overview [Synechocystis sp. PCC 6803]; protein/protein-binding analysis with recombinant enzyme variants CcaA220 and CcaA274 using surface plasmon resonance. CcaA-CcmM interactions, overview [Synechocystis sp. PCC 6803 / Kazusa]
Metals and ions: Zn2+ (required, metalloenzyme) [Synechocystis sp. PCC 6803]; Zn2+ (required, metalloenzyme, the zinc ion bound to Cys39, His98, and Cys101 in the catalytic site, water forms the fourth zinc ligand) [Synechocystis sp. PCC 6803 / Kazusa]
Inhibitors (-): the C-terminal tail appears to partly inhibit activity, possibly indicating a role in minimizing the activity of unencapsulated enzyme [Synechocystis sp. PCC 6803 / Kazusa]
KM: stopped-flow spectrophotometric kinetic analysis [Synechocystis sp. PCC 6803 / Kazusa, Synechocystis sp. PCC 6803]
kcat: 3340 s-1 for CO2 (recombinant full-length CcaA274 enzyme, pH 7.5, 25°C, CO2 hydration reaction) [Synechocystis sp. PCC 6803 / Kazusa]; 13700 s-1 for CO2 (recombinant full-length CcaA274 enzyme, pH 9.5, 25°C, CO2 hydration reaction) [Synechocystis sp. PCC 6803 / Kazusa]; 31000 s-1 for CO2 (recombinant truncated CcaA220 enzyme, pH 9.5, 25°C, CO2 hydration reaction) [Synechocystis sp. PCC 6803 / Kazusa]
kcat/KM: 1190 mM-1 s-1 for CO2 (recombinant full-length CcaA274 enzyme, pH 7.5, 25°C, CO2 hydration reaction) [Synechocystis sp. PCC 6803 / Kazusa]; 17300 mM-1 s-1 for CO2 (full-length CcaA274 enzyme, pH 9.5, 25°C, CO2 hydration reaction) [Synechocystis sp. PCC 6803 / Kazusa]
Function: CcaA is crystallized at pH 4.5 but remains in the active, type I conformation, which is typified by a salt bridge between Asp41 and Arg43 that allows the zinc ion to remain free for substrate binding. In addition, CcaA does not show the co-operative inactivation at low pH characteristic of the type II bacterial enzymes (see below), and the residues that form the non-catalytic (regulatory) bicarbonate-binding site (Arg-Trp-Tyr) are absent. CcaA is a structurally characterized bacterial beta-CA that displays type I active sites [Synechocystis sp. PCC 6803 / Kazusa]; homology modeling of Synechocystis CcmM [Synechocystis sp. PCC 6803]; physiological function (CcaA is a beta-carbonic anhydrase that is a component of the carboxysomes of a subset of beta-cyanobacteria. It has a characteristic C-terminal extension and is recruited to the carboxysome via interactions with CcmM, UniProt ID P72758, which is itself a gamma-CA homologue with enzymatic activity in many, but not all cyanobacteria. Enzyme CcaA forms a complex with CcmM with sub-picomolar affinity, with contributions from residues in CcmM's alphaA helix and CcaA's C-terminal tail. Enzyme Cca shows low activity compared to other CAs, the C-terminal tail appears to partly inhibit activity, possibly indicating a role in minimizing the activity of unencapsulated enzyme. The need for the HCO3- entering the carboxysome to be efficiently converted into CO2 requires that carbonic anhydrase is co-encapsulated within the carboxysome. On the other hand, the presence of CA activity in the cytosol is highly deleterious as it converts the accumulated HCO3- into its membrane-permeable CO2 counterpart outside of the protective barrier afforded by the shell. Intracellular CAs in cyanobacteria are required to possess interaction determinants that target them to the carboxysome, as well as mechanisms that minimize CA activity prior to the completion of the shell. CcmM is the second potential beta-carboxysomal CA and is universally present in beta-carboxysomes as it functions as a central nexus for organizing the carboxysome's interior. Formation of the CcaA/CcmM complex probably requires significant backbone movements in at least one of the binding partners. CcaA is among the least active beta-CAs characterized to date, with activity comparable with the gamma-CA, CcmM) [Synechocystis sp. PCC 6803 / Kazusa]; physiological function (CcmM is itself a gamma-carbonic anhydrase homologue with enzymatic activity. It has a characteristic C-terminal extension and is recruited to the carboxysome via interactions with CcmM, which is itself a gamma-CA homologue with enzymatic activity in many, but not all cyanobacteria. Enzyme CcaA forms a complex with CcmM with sub-picomolar affinity, with contributions from residues in CcmM's alphaA helix and CcaA's C-terminal tail. CcaA is recruited to the beta-carboxysome by binding the N-terminal domain of CcmM. Enzyme Cca shows low activity compared to other CAs, the C-terminal tail appears to partly inhibit activity, possibly indicating a role in minimizing the activity of unencapsulated enzyme. The need for the HCO3- entering the carboxysome to be efficiently converted into CO2 requires that carbonic anhydrase is co-encapsulated within the carboxysome. On the other hand, the presence of CA activity in the cytosol is highly deleterious as it converts the accumulated HCO3- into its membrane-permeable CO2 counterpart outside of the protective barrier afforded by the shell. Intracellular CAs in cyanobacteria are required to possess interaction determinants that target them to the carboxysome, as well as mechanisms that minimize CA activity prior to the completion of the shell. CcmM is the second potential beta-carboxysomal CA and is universally present in beta-carboxysomes as it functions as a central nexus for organizing the carboxysome's interior. Formation of the CcaA/CcmM complex probably requires significant backbone movements in at least one of the binding partners. CcaA is among the least active beta-CAs characterized to date, with activity comparable with the gamma-CA, CcmM. CcmM is the second potential beta-carboxysomal CA and is universally present in beta-carboxysomes as it functions as a central nexus for organizing the carboxysome's interior. CcmM is built as two distinct regions, the C-terminal region of CcmM consists of three to five repeats of a RubisCO small subunit-like domain, separated by flexible linker regions, this region binds RubisCO. The N-terminal domain is clearly homologous to gamma-CAs, but in Synechocystis sp. PCC 6803, this domain lacks measurable CA activity) [Synechocystis sp. PCC 6803]
Localisation: carboxysome (beta-carboxysome) [Synechocystis sp. PCC 6803 / Kazusa, Synechocystis sp. PCC 6803]; CcaA's recruitment to the carboxysome relies upon interacting with CcmM by aligning their mutual three-fold symmetry axes [Synechocystis sp. PCC 6803 / Kazusa, Synechocystis sp. PCC 6803]
Subunits: hexamer (enzyme CcaA shows a wellpacked trimer-of-dimers organization. The proximal part of the characteristic C-terminal extension is ordered by binding at a site that passes through the two-fold symmetry axis shared with an adjacent dimer, as a result, only one of a pair of converging termini can be ordered at any given time. beta-CA structures are organized around a tight, catalytic dimer. The catalytic site of CcaA is located at the interface between two protomers, with the zinc ion bound to Cys39, His98, and Cys101. A water molecule forms the fourth zinc ligand at pH 4.5) [Synechocystis sp. PCC 6803 / Kazusa]; CcmM is built as two distinct regions, the C-terminal region of CcmM consists of three to five repeats of a RubisCO small subunit-like domain, separated by flexible linker regions. This region binds RubisCO. The N-terminal domain is clearly homologous to gamma-CAs, but in at least some strains, including Synechocystis sp. PCC 6803 and Synechococcus sp. PCC 7942, this domain lacks measurable CA activity. CcmM's N-terminal domain is trimeric. The C-terminal end of the eta-helix is dominated by the protruding alphaA helix and the alphaA-alphaB loop [Synechocystis sp. PCC 6803]
pH optimum: 9.5 (assay at, CO2 hydration reaction) [Synechocystis sp. PCC 6803 / Kazusa]
Temperature optimum: 25 °C (assay at) [Synechocystis sp. PCC 6803 / Kazusa, Synechocystis sp. PCC 6803]
Crystal structure: purified recombinant truncated enzyme CcaA220, by sitting drop vapor diffusion method, mixing of 0.001 ml of 7 mg/ml protein solution with 0.001 ml of well solution containing 2.0 M Na formate and 0.1 M Na acetate, pH 4.6, X-ray diffraction structure determination and analysis at 1.45 A resolution, molecular replacement using the structure of a catalytic dimer (residues 121-318) from Pisum sativum beta-CA (PDB ID 1ekj) as a search model [Synechocystis sp. PCC 6803 / Kazusa]
Cloning: gene ccmM, CcmM sequence comparisons, recombinant expression of His-tagged enzyme in Escherichia coli strain BL21(DE3) [Synechocystis sp. PCC 6803]; gene icfA, CcaA sequence comparisons, recombinant expression of His-tagged enzyme in Escherichia coli strain BL21(DE3) [Synechocystis sp. PCC 6803 / Kazusa]
Purification: recombinant His-tagged enzyme from Escherichia coli strain BL21(DE3) by nickel affinity chromatography [Synechocystis sp. PCC 6803 / Kazusa, Synechocystis sp. PCC 6803]
Names used: beta carbonic anhydrase [Synechocystis sp. PCC 6803 / Kazusa]; beta-CA [Synechocystis sp. PCC 6803 / Kazusa]; beta-carbonic anhydrase [Synechocystis sp. PCC 6803 / Kazusa]; CcaA [Synechocystis sp. PCC 6803 / Kazusa]; CcmM [Synechocystis sp. PCC 6803]; gamma-CA [Synechocystis sp. PCC 6803]; gamma-carbonic anhydrase [Synechocystis sp. PCC 6803]; icfA [Synechocystis sp. PCC 6803 / Kazusa]